RELB (Homo sapiens): relations recorded in Comparative Toxicogenomics Database
Gene-to-gene relations here were derived automatically, often by joining two papers through a shared chemical. They need not mean that one gene acts on the other.

RELB controls expression of CXCL8 [PMID 18418899]; IL1B [PMID 27783115]; TNFSF13B [PMID 18418899].
RELB has its expression controlled by AHR [PMID 25831079]; EGF; NAT10 [PMID 35877022]; NOG [PMID 27188386]; TNF [PMID 30096344].
RELB has its state changed by AQP7 [PMID 11972053, 18418899]; AQP9 [PMID 11972053, 18418899, 19341753]; AS3MT [PMID 18418899, 28537708]; CTSL [PMID 18418899, 23968587]; GSTO1 [PMID 16930657, 18418899]; PNP [PMID 12928150, 18418899, 19248796]; SLCO1B1 [PMID 16479312, 18418899].
RELB is affected by 17beta-estradiol [PMID 20106945, 31614463]; 2,3,7,8-tetrachlorodibenzodioxine [PMID 17823304, 17900530, 23999131, 24058054, 26238291, 33387578]; 5-aza-2'-deoxycytidine [PMID 17785578]; Arsenic [PMID 27838757]; Arsenic Trioxide [PMID 18349030, 20458559, 31307525, 33634982]; Copper [PMID 30911355]; FREE Fe [PMID 20368581]; Iron [PMID 20368581]; Licochalcone B [PMID 33647349]; N(alpha)-methyl-L-tryptophan [PMID 31054353]; N-[2-(4-bromocinnamylamino)ethyl]isoquinoline-5-sulfonamide [PMID 17823304]; N-methyl-4-phenylpyridinium [PMID 25234470]; Resveratrol [PMID 15280659, 23452621]; S-(1,2-dichlorovinyl)-L-cysteine [PMID 33725128, 35811015]; Zinc deficiency [PMID 18593933]; acrylamide [PMID 32763439]; amiodarone [PMID 19774075]; aripiprazole [PMID 31476115]; aristolochic acid A [PMID 33212167]; arsenite(3-) [PMID 18418899]; atrazine [PMID 18585445, 22378314]; benzene [PMID 19162166, 20359517, 33064461]; benzene-1,2,4-triol [PMID 24530881]; benzo[a]pyrene [PMID 21871943, 22228805, 22316170, 26238291, 27901495, 32234424]; benzo[a]pyrene diol epoxide I [PMID 26238291].
RELB is affected by beta-naphthoflavone [PMID 32151702]; bisphenol A [PMID 29275510]; butanal [PMID 26079696]; cadmium atom [PMID 22562489]; calcitriol [PMID 21592394]; cannabidiol [PMID 21542829, 30307084, 30742662, 32992648]; chelator [PMID 30911355]; cisplatin [PMID 26546572, 27392435, 27594783]; colforsin daropate hydrochloride [PMID 17823304]; copper(II) sulfate [PMID 19549813]; crocidolite asbestos [PMID 25757056]; curcumin [PMID 23452621]; cyclosporin A [PMID 20106945, 23958496, 25562108]; cylindrospermopsin [PMID 24921660]; deoxynivalenol [PMID 22846391]; dichloromethane [PMID 20359517]; dioxygen [PMID 23452621, 25831079, 32992648]; dorsomorphin [PMID 27188386]; ethylbenzene [PMID 20359517]; genistein [PMID 23452621]; gold molecular entity [PMID 30096344]; hydrogen peroxide [PMID 20044591]; iron dichloride [PMID 35984750]; isoquercitrin [PMID 30597948]; lipopolysaccharide [PMID 11970852, 12433058, 15652234, 20423518, 23724058, 25890327 and 2 more].
RELB is affected by menadione [PMID 20044591]; methotrexate [PMID 17400583, 21678067]; methyl methanesulfonate [PMID 23649840]; motexafin gadolinium [PMID 16357179]; nickel atom [PMID 23195993, 25583101]; nickel dichloride [PMID 17312168, 26044615]; niclosamide [PMID 36318118]; o-anisidine [PMID 28089782]; o-xylene [PMID 20359517]; omacetaxine mepesuccinate [PMID 31307525]; ozone [PMID 23033980, 31476115, 32992648]; paracetamol [PMID 29067470]; paraquat [PMID 32680482, 34097952]; pentanal [PMID 26079696]; perfluorononanoic acid [PMID 32588087]; phenethyl isothiocyanate [PMID 20423518, 23724058]; quercetin [PMID 15309432, 21632981]; ruxolitinib [PMID 22941906]; sertraline [PMID 24865413]; silicon dioxide [PMID 23221170, 23806026, 25351596, 25895662]; silver molecular entity [PMID 30096344]; sodium arsenite [PMID 29301061, 29361514, 32844245]; sunitinib [PMID 31533062]; tamibarotene [PMID 17229644]; tamoxifen [PMID 24758408].
RELB is affected by tert-butyl hydroperoxide [PMID 15336504]; testosterone [PMID 20403060, 21592394]; thalidomide [PMID 20525221]; tofacitinib [PMID 22941906]; toluene [PMID 20359517, 33064461]; trichloroethene [PMID 20359517]; valproic acid [PMID 26272509, 27188386]; zinc acetate [PMID 16357179]; zoledronic acid [PMID 24714768].
RELB is in a complex with AHR; CCL1; CXCL13; CXCL8; IRF3; NFKB1 [PMID 14743216, 15782119]; TNFSF13B.